Ncoa2, nuclear receptor coactivator 2 (Mus musculus)

Lipid-related gene in the LIPID MAPS Proteome Database (LMP004658). Gene ID 17978. UniProt Q61026.

Synonyms: D1Ertd433e; GRIP-1; Grip1; KAT13C; NCoA-2; SRC-2; TIF2; bHLHe75
Alternate names: nuclear receptor coactivator 2; steroid receptor coactivator 2; transcriptional intermediary factor 2; glucocorticoid receptor interacting protein 1
Map Location: 1 A3-A5 1 4.12 cM
KEGG pathways: Thyroid hormone signaling pathway
Reactome pathways: Transcriptional Regulation of Adipocyte Differentiation in 3T3-L1 Pre-adipocytes
GO function: chromatin binding (IDA); histone acetyltransferase activity (IEA); ligand-dependent nuclear receptor transcription coactivator activity (IDA); receptor binding (IDA); signal transducer activity (IEA); thyroid hormone receptor coactivator activity (IDA); transcription coactivator activity (IDA); transcription factor binding (IPI)
GO process: negative regulation of transcription from RNA polymerase II promoter (IDA); negative regulation of transcription, DNA-templated (IDA); positive regulation of receptor activity (IDA); positive regulation of transcription from RNA polymerase II promoter (IGI); regulation of glucose metabolic process (IMP); regulation of transcription, DNA-templated (IDA); transcription, DNA-templated (IEA)
GO component: cytoplasm (IDA); nucleoplasm (TAS); nucleus (IDA)
Domains: Domain of unknown function DUF1518; Myc-type, basic helix-loop-helix (bHLH) domain; Nuclear receptor coactivator; Nuclear receptor coactivator 2; Nuclear receptor coactivator Src-1; Nuclear receptor coactivator, Ncoa-type, interlocking; Nuclear receptor coactivator, interlocking; PAC motif; PAS domain; PAS_fold; Steroid receptor coactivator